Text mining of the figure suggests these Homo sapiens genes: ORMDL1, ORMDL2, ORMDL3, ACER3, SPHK2, SPHK1, CERS2, CERS3, CERS1, SGPP2, SGPP1, CERS6, CERS4, CERS5, DEGS1, DEGS2, UGCG, SGPL1, GBA2, ACER2, ACER1, ASAH1, ASAH2, CERK, PLPP1, PLPP2, PLPP3, MAPK3, MAPK1, IL6, STAT3, SGMS2, SMPD2, SMPD3, SMPD4, ABCC1, SPNS2, ABCG2, SPP1

Caption: The dynamics of S1P- and ceramide-synthesis pathway. The gene expression levels of substrates with red capitals were increased in biliary tract cancer compared to normal biliary tract tissue, those with blue capitals were decreased in biliary tract cancer compared to normal biliary tract tissue, and those with black capitals were equivalent between them according to TCGA cohort.
Paper: Generation of sphingosine-1-phosphate is enhanced in biliary tract cancer patients and is associated with lymphatic metastasis. Yuki Hirose, et al. Sci Rep. 2018;8:10814. PMC6050292, F7
Pathway figure: Dynamics of S1P- and ceramide-synthesis pathway
